Relations of Homo sapiens IGLV1-44 in Comparative Toxicogenomics Database, through Pathway Commons

IGLV1-44 is affected by Arsenic [PMID 18414638]; aflatoxin B1 [PMID 27153756]; perfluorooctanoic acid [PMID 36326898].